Candidate Homo sapiens genes, from OCR of the figure and alias matching: FLT3, PIM1, BAX, ATF4, DNMT1

Caption: Mechanisms of action of currently approved targeted therapies for AML. BCL-2 inhibitors (e.g., venetoclax) promote mitochondrial apoptosis by inhibiting anti-apoptotic BCL-2 and facilitating activation of pro-apoptotic proteins BAX and BAK. Isocitrate dehydrogenase (IDH) inhibitors (enasidenib, ivosidenib, and olutasidenib) block mutant IDH1/2 enzymes, reducing the oncometabolite 2-hydroxyglutarate (2-HG) and restoring normal TCA cycle and epigenetic function. Hypomethylating agents (HMAs) such as azacitidine and decitabine are incorporated into DNA/RNA as nucleoside analogs, leading to inhibition of DNA methyltransferases (DNMTs) and reactivation of silenced genes, including pro-apoptotic mediators like BIM. FLT3 inhibitors (e.g., midostaurin, gilteritinib, quizartinib) target aberrant FLT3 signaling driven by internal tandem duplications (ITDs) or tyrosine kinase domain (TKD) mutations, blocking downstream activation of JAK/STAT, PI3K/Akt/mTOR, and RAS/MAPK pathways, reducing leukemic cell proliferation and survival. Menin inhibitors (e.g., revumenib) disrupt the interaction between menin and KMT2A fusion proteins, leading to transcriptional repression of leukemogenic target genes. Together, these therapeutic strategies target metabolic, epigenetic, and signaling dependencies in AML cells, illustrating the rationale for pathway-specific treatment approaches
Paper: Recent advances in drug delivery and treatment strategies for acute myeloid leukemia. Qiaoyu Pan, et al. Int J Pharm. 2025 Oct 15;683(NA). PMC13093142, F3
Pathway figure: Action of currently approved targeted therapies for AML
